Mammeisin
KEGG compound C09275

## Properties
* Formula: C25H26O5
* Exact mass: 406.1780
* Mol weight: 406.47

## Classification
* Lipids > PK  Polyketides > PK12 Flavonoids > PK1210 Neoflavonoids
* Phytochemical compounds > Others > Others > Neoflavonoids

## Cross-references
* CAS: 18483-64-2
* PubChem: 11466
* ChEBI: 69990
* LIPIDMAPS: LMPK12100002
* KNApSAcK: C00002482
* NIKKAJI: J14.073B
